Pathway: oxidative phosphorylation
Organism: Dictyostelium citrinum (Slime mold)

Class: Energy metabolism

Member: Cytochrome c oxidase subunit 1+2, gene cox1/2, UniProt Q2LCQ6, EC 7.1.1.9
  4 Fe(II)-[cytochrome c] + O2 + 8 H(+)(in) => 4 Fe(III)-[cytochrome c] + 2 H2O + 4 H(+)(out) [RHEA:11436]
  Cofactors: heme, Cu cation
  Location: Mitochondrion inner membrane; Multi-pass membrane protein
  Evidence for the pathway: by similarity
